IMP biosynthesis via de novo pathway in Clostridium beijerinckii (strain ATCC 51743 / NCIMB 8052) (Clostridium acetobutylicum)

Class: Purine metabolism

Sub-pathway: 5-amino-1-(5-phospho-D-ribosyl)imidazole-4-carboxamide from 5-amino-1-(5-phospho-D-ribosyl)imidazole-4-carboxylate
Step 1 of 2: Phosphoribosylaminoimidazole-succinocarboxamide synthase, gene purC (Cbei_1055), UniProt A6LSA9, EC 6.3.2.6
  5-amino-1-(5-phospho-D-ribosyl)imidazole-4-carboxylate + L-aspartate + ATP = (2S)-2-[5-amino-1-(5-phospho-beta-D-ribosyl)imidazole-4-carboxamido]succinate + ADP + phosphate + 2 H(+) [RHEA:22628]
  Evidence for the pathway: by sequence model

Sub-pathway: 5-formamido-1-(5-phospho-D-ribosyl)imidazole-4-carboxamide from 5-amino-1-(5-phospho-D-ribosyl)imidazole-4-carboxamide (10-formyl THF route)
Step 1 of 1: Bifunctional purine biosynthesis protein PurH, gene purH (Cbei_1059), UniProt A6LSB3, EC 2.1.2.3, 3.5.4.10
  (6R)-10-formyltetrahydrofolate + 5-amino-1-(5-phospho-beta-D-ribosyl)imidazole-4-carboxamide = 5-formamido-1-(5-phospho-D-ribosyl)imidazole-4-carboxamide + (6S)-5,6,7,8-tetrahydrofolate [RHEA:22192]
  IMP + H2O = 5-formamido-1-(5-phospho-D-ribosyl)imidazole-4-carboxamide [RHEA:18445]
  Evidence for the pathway: by sequence model

Sub-pathway: IMP from 5-formamido-1-(5-phospho-D-ribosyl)imidazole-4-carboxamide
Step 1 of 1: Bifunctional purine biosynthesis protein PurH, gene purH (Cbei_1059), UniProt A6LSB3, EC 2.1.2.3, 3.5.4.10
  (6R)-10-formyltetrahydrofolate + 5-amino-1-(5-phospho-beta-D-ribosyl)imidazole-4-carboxamide = 5-formamido-1-(5-phospho-D-ribosyl)imidazole-4-carboxamide + (6S)-5,6,7,8-tetrahydrofolate [RHEA:22192]
  IMP + H2O = 5-formamido-1-(5-phospho-D-ribosyl)imidazole-4-carboxamide [RHEA:18445]
  Evidence for the pathway: by sequence model
